Pathway: UMP biosynthesis via de novo pathway
Organism: Helicobacter pylori (strain HPAG1)

Class: Pyrimidine metabolism

Sub-pathway: (S)-dihydroorotate from bicarbonate
Step 2 of 3: Aspartate carbamoyltransferase catalytic subunit, gene pyrB (HPAG1_0363), UniProt Q1CUE2, EC 2.1.3.2
  carbamoyl phosphate + L-aspartate = N-carbamoyl-L-aspartate + phosphate + H(+) [RHEA:20013]
  Evidence for the pathway: by sequence model
Step 3 of 3: Dihydroorotase, gene pyrC (HPAG1_0560), UniProt Q1CTU5, EC 3.5.2.3
  (S)-dihydroorotate + H2O = N-carbamoyl-L-aspartate + H(+) [RHEA:24296]
  Cofactors: Zn(2+)
  Evidence for the pathway: by sequence model

Sub-pathway: orotate from (S)-dihydroorotate (quinone route)
Step 1 of 1: Dihydroorotate dehydrogenase (quinone), gene pyrD (HPAG1_0435), UniProt Q1CU70, EC 1.3.5.2
  (S)-dihydroorotate + a quinone = orotate + a quinol [RHEA:30187]
  Cofactors: FMN
  Location: Cell membrane; Peripheral membrane protein
  Function: Catalyzes the conversion of dihydroorotate to orotate with quinone as electron acceptor.
  Evidence for the pathway: by sequence model

Sub-pathway: UMP from orotate
Step 1 of 2: Orotate phosphoribosyltransferase, gene pyrE (HPAG1_1201), UniProt Q1CS04, EC 2.4.2.10
  orotidine 5'-phosphate + diphosphate = orotate + 5-phospho-alpha-D-ribose 1-diphosphate [RHEA:10380]
  Cofactors: Mg(2+)
  Evidence for the pathway: by sequence model
